Curated chemical-gene interactions, Comparative Toxicogenomics Database
Organism: Homo sapiens

The compound results in increased phosphorylation of protein:
- AKT1, MAPK1, MAPK3, NCF1 (PMID 35288162)

Interactions in context:
- 2,4,3',5'-tetramethoxystilbene inhibits the reaction [the compound results in increased phosphorylation of AKT1 protein] (PMID 35288162)
- [the compound binds to and results in increased activity of F2RL3 protein] which results in increased uptake of Calcium (PMID 16702038)
- 2,4,3',5'-tetramethoxystilbene inhibits the reaction [the compound results in increased phosphorylation of MAPK1 protein] (PMID 35288162)
- 2,4,3',5'-tetramethoxystilbene inhibits the reaction [the compound results in increased phosphorylation of MAPK3 protein] (PMID 35288162)
- 2,4,3',5'-tetramethoxystilbene inhibits the reaction [the compound results in increased phosphorylation of NCF1 protein] (PMID 35288162)

Effects on cell and tissue processes:
- 2,4,3',5'-tetramethoxystilbene inhibits the reaction [[the compound affects arachidonic acid metabolic process] which results in increased abundance of 12-Hydroxy-5,8,10,14-eicosatetraenoic Acid], in Blood Platelets (PMID 35288162)
- 2,4,3',5'-tetramethoxystilbene inhibits the reaction [[the compound affects arachidonic acid metabolic process] which results in increased abundance of Thromboxane B2], in Blood Platelets (PMID 35288162)
- the compound affects arachidonic acid metabolic process, in Blood Platelets (PMID 35288162)
- [the compound affects arachidonic acid metabolic process] which results in increased abundance of 12-Hydroxy-5,8,10,14-eicosatetraenoic Acid, in Blood Platelets (PMID 35288162)
- [the compound affects arachidonic acid metabolic process] which results in increased abundance of Thromboxane B2, in Blood Platelets (PMID 35288162)
- baicalein inhibits the reaction [[the compound affects arachidonic acid metabolic process] which results in increased abundance of 12-Hydroxy-5,8,10,14-eicosatetraenoic Acid], in Blood Platelets (PMID 35288162)
- Resveratrol inhibits the reaction [[the compound affects arachidonic acid metabolic process] which results in increased abundance of Thromboxane B2], in Blood Platelets (PMID 35288162)
- 2,4,3',5'-tetramethoxystilbene inhibits the reaction [[the compound affects cellular calcium ion homeostasis] which results in increased abundance of Calcium], in Blood Platelets, Intracellular Space (PMID 35288162)
- the compound affects cellular calcium ion homeostasis, in Blood Platelets, Intracellular Space (PMID 35288162)
- [the compound affects cellular calcium ion homeostasis] which results in increased abundance of Calcium, in Blood Platelets, Intracellular Space (PMID 35288162)
- the compound results in increased peptidyl-tyrosine phosphorylation, in Blood Platelets (PMID 19814731)
- Apigenin inhibits the reaction [the compound results in increased peptidyl-tyrosine phosphorylation], in Blood Platelets (PMID 19814731)
- Quercetin inhibits the reaction [the compound results in increased peptidyl-tyrosine phosphorylation], in Blood Platelets (PMID 19814731)
- 2,4,3',5'-tetramethoxystilbene inhibits the reaction [[the compound results in increased platelet activation] which results in increased secretion of Adenosine Triphosphate], in Blood Platelets (PMID 35288162)
- the compound results in increased platelet activation, in Blood Platelets (PMID 35288162)
- [the compound results in increased platelet activation] which results in increased secretion of Adenosine Triphosphate, in Blood Platelets (PMID 35288162)
- 1-(6-((3-methoxyestra-1,3,5(10)-trien-17-yl)amino)hexyl)-1H-pyrrole-2,5-dione inhibits the reaction [the compound results in increased platelet aggregation], in Blood (PMID 19814731)
- 2,4,3',5'-tetramethoxystilbene inhibits the reaction [the compound results in increased platelet aggregation], in Blood Platelets (PMID 35288162)
- 2-(4-morpholinyl)-8-phenyl-4H-1-benzopyran-4-one inhibits the reaction [the compound results in increased platelet aggregation], in Blood (PMID 19814731)
- 3,4',5-trimethoxystilbene inhibits the reaction [the compound results in increased platelet aggregation], in Blood Platelets (PMID 35288162)
- 3,5-dimethoxystilbene inhibits the reaction [the compound results in increased platelet aggregation], in Blood Platelets (PMID 35288162)
- the compound results in increased platelet aggregation, in Blood (PMID 19814731)
- the compound results in increased platelet aggregation, in Blood Platelets (PMID 35288162)
- [the compound results in increased platelet aggregation] which results in increased secretion of Serotonin, in Blood (PMID 19814731)
- Apigenin inhibits the reaction [the compound results in increased platelet aggregation], in Blood (PMID 19814731)
- Apigenin inhibits the reaction [[the compound results in increased platelet aggregation] which results in increased secretion of Serotonin], in Blood (PMID 19814731)
- Genistein inhibits the reaction [the compound results in increased platelet aggregation], in Blood (PMID 19814731)
- Genistein inhibits the reaction [[the compound results in increased platelet aggregation] which results in increased secretion of Serotonin], in Blood (PMID 19814731)
- Quercetin inhibits the reaction [the compound results in increased platelet aggregation], in Blood (PMID 19814731)
- Quercetin inhibits the reaction [[the compound results in increased platelet aggregation] which results in increased secretion of Serotonin], in Blood (PMID 19814731)
- Ro 31-8220 inhibits the reaction [the compound results in increased platelet aggregation], in Blood (PMID 19814731)
- Staurosporine inhibits the reaction [the compound results in increased platelet aggregation], in Blood (PMID 19814731)
- 1-(6-((3-methoxyestra-1,3,5(10)-trien-17-yl)amino)hexyl)-1H-pyrrole-2,5-dione inhibits the reaction [the compound results in increased release of sequestered calcium ion into cytosol], in Blood Platelets (PMID 19814731)
- 2-(4-morpholinyl)-8-phenyl-4H-1-benzopyran-4-one inhibits the reaction [the compound results in increased release of sequestered calcium ion into cytosol], in Blood Platelets (PMID 19814731)
- the compound results in increased release of sequestered calcium ion into cytosol, in Blood Platelets (PMID 19814731)
- Apigenin inhibits the reaction [the compound results in increased release of sequestered calcium ion into cytosol], in Blood Platelets (PMID 19814731)
- Genistein inhibits the reaction [the compound results in increased release of sequestered calcium ion into cytosol], in Blood Platelets (PMID 19814731)
- Quercetin inhibits the reaction [the compound results in increased release of sequestered calcium ion into cytosol], in Blood Platelets (PMID 19814731)

Compound: alanyl-tyrosyl-prolyl-glycyl-lysyl-phenylalanine (MeSH C455901)
